Equation: (2S)-[(R)-hydroxy(phenyl)methyl]succinyl-CoA = (E)-2-benzylidenesuccinyl-CoA + H2O
Left side:
- (2S)-[(R)-hydroxy(phenyl)methyl]succinyl-CoA [(R,S)-[hydroxy(phenyl)methyl]succinyl-CoA(5−)]: CHEBI:189059; formula C32H41N7O20P3S, charge -5; SMILES CC(C)(COP(=O)([O-])OP(=O)([O-])OC[C@H]1O[C@@H](n2cnc3c(N)ncnc32)[C@H](O)[C@@H]1OP(=O)([O-])[O-])[C@@H](O)C(=O)NCCC(=O)NCCSC(=O)[C@@H](CC(=O)[O-])[C@@H](O)c1ccccc1
Right side:
- (E)-2-benzylidenesuccinyl-CoA [(E)-2-benzylidenesuccinyl-CoA(5−)]: CHEBI:58519; formula C32H39N7O19P3S, charge -5; SMILES CC(C)(COP(=O)([O-])OP(=O)([O-])OC[C@H]1O[C@@H](n2cnc3c(N)ncnc32)[C@H](O)[C@@H]1OP(=O)([O-])[O-])[C@@H](O)C(=O)NCCC(=O)NCCSC(=O)/C(=C/c1ccccc1)CC(=O)[O-]
- H2O [water]: CHEBI:15377; formula H2O, charge 0; SMILES O
Reaction SMILES (left to right): CC(C)(COP(=O)([O-])OP(=O)([O-])OC[C@H]1O[C@@H](N2C=NC3=C2N=CN=C3N)[C@H](O)[C@@H]1OP(=O)([O-])[O-])[C@@H](O)C(=O)NCCC(=O)NCCSC(=O)[C@@H](CC(=O)[O-])[C@@H](O)C1=CC=CC=C1>>CC(C)(COP(=O)([O-])OP(=O)([O-])OC[C@H]1O[C@@H](N2C=NC3=C2N=CN=C3N)[C@H](O)[C@@H]1OP(=O)([O-])[O-])[C@@H](O)C(=O)NCCC(=O)NCCSC(=O)/C(=C/C1=CC=CC=C1)CC(=O)[O-].[H]O[H]
Status: approved, chemically balanced.

Enzymes curated in Swiss-Prot (1 proteins, 1 organisms):
- Thauera aromatica: bbsH (Q9KJE7; physiological direction right-to-left; experimental; PMID:34601806)

Literature: PMID:34601806

Enzyme classification: EC 4.2.1.180, (E)-benzylidenesuccinyl-CoA hydratase
Cross-references: MetaCyc RXN-902; KEGG R05599
Rhea entry RHEA:70227.
